A KEGG ortholog group

[Diseases]
Autosomal recessive intellectual developmental disorder (H00768)

[Functional classification]
KEGG Orthology (KO) > Brite Hierarchies > Protein families: genetic information processing > Transfer RNA biogenesis
Transfer RNA biogenesis > Eukaryotic type > tRNA modification factors > Deaminases

The ortholog described above: tRNA-specific adenosine deaminase 3
KEGG ortholog K15442
Symbol: TAD3, ADAT3

[Genes in model organisms]
Homo sapiens (human): ADAT3
Mus musculus (house mouse): Adat3
Drosophila melanogaster (fruit fly): CG10927
Caenorhabditis elegans (nematode): Y47D3A.14
Saccharomyces cerevisiae (budding yeast): TAD3
Arabidopsis thaliana (thale cress): EMB2820
Rattus norvegicus (rat): Adat3
Danio rerio (zebrafish): adat3
Schizosaccharomyces pombe (fission yeast): tad3
Oryza sativa japonica (Japanese rice): 4346442

[Cross-references]
GO: 0008251

[References]
Schaub M and Keller W. RNA editing by adenosine deaminases generates RNA and protein diversity. Biochimie 84:791-803 (2002) doi:10.1016/S0300-9084(02)01446-3
